Glutathione (part 3 of 7)
Mus musculus, Comparative Toxicogenomics Database, MeSH D005978

- [Valproic Acid co-treated with coenzyme Q10] inhibits the reaction [[Benzene results in increased detection of oxidative stress] which results in decreased abundance of Glutathione], in Plasma (PMID 35090963)
- [Valproic Acid co-treated with coenzyme Q10] inhibits the reaction [[Benzene results in increased detection of oxidative stress] which results in decreased abundance of Glutathione], in Spleen (PMID 35090963)
- [Valproic Acid results in increased detection of oxidative stress] which results in decreased abundance of Glutathione, in Liver (PMID 39147356)
- [[Vehicle Emissions results in increased abundance of Particulate Matter] which results in increased detection of oxidative stress] which results in decreased abundance of Glutathione, in Testis, Epithelial Cells, Cell Line, Transformed (PMID 38768936)
- Vincamine inhibits the reaction [[1-Methyl-4-phenyl-1,2,3,6-tetrahydropyridine results in increased detection of oxidative stress] which results in decreased abundance of Glutathione], in Substantia Nigra (PMID 38629493)
- Glutathione inhibits the reaction [4-(N-methyl-N-nitrosamino)-1-(3-pyridyl)-1-butanone results in increased DNA methylation], in Lung (PMID 1893372)
- Glutathione deficiency promotes the reaction [Tobacco Smoke Pollution results in increased endopeptidase activity], in Lung (PMID 26149495)
- [Acrolein results in increased ferroptosis] which results in decreased abundance of Glutathione, in Insulin-Secreting Cells, Cell Line (PMID 34813903)
- [1,2-dibromo-4-(1,2-dibromoethyl)cyclohexane affects glutathione biosynthetic process] which results in decreased abundance of Glutathione, in RAW 264.7 Cells (PMID 31696622)
- [1-bromopropane results in decreased glutathione biosynthetic process] which results in increased chemical synthesis of Glutathione analog, in Liver (PMID 17265426)
- 4-phenylbutyric acid inhibits the reaction [[titanium dioxide results in decreased glutathione biosynthetic process] which results in decreased abundance of Glutathione], in Serum (PMID 31298478)
- 4-phenylbutyric acid inhibits the reaction [[titanium dioxide results in decreased glutathione biosynthetic process] which results in decreased abundance of Glutathione], in Liver (PMID 31298478)
- 4-phenylbutyric acid inhibits the reaction [[titanium dioxide results in decreased glutathione biosynthetic process] which results in decreased abundance of Glutathione], in NIH 3T3 Cells (PMID 31298478)
- [Acetaminophen affects glutathione biosynthetic process] which results in decreased abundance of Glutathione, in Liver (PMID 31967706)
- Acetaminophen affects the reaction [[PTGES2 protein affects glutathione biosynthetic process] which affects the abundance of Glutathione], in Liver (PMID 31444509)
- [Acetaminophen results in decreased glutathione biosynthetic process] which results in decreased abundance of Glutathione, in Liver (PMID 31444509, 31809757)
- alpha-Tocopherol inhibits the reaction [[Dibutyl Phthalate affects glutathione biosynthetic process] which results in decreased abundance of Glutathione], in Spleen (PMID 31712109)
- [[amlexanox co-treated with Acetaminophen] affects glutathione biosynthetic process] which affects the abundance of Glutathione, in Hepatocytes, Cells, Cultured (PMID 31697998)
- [[amlexanox co-treated with Acetaminophen] results in increased glutathione biosynthetic process] which results in increased abundance of Glutathione, in Liver (PMID 31697998)
- [[asiatic acid co-treated with Sodium Glutamate] affects glutathione biosynthetic process] which affects the abundance of Glutathione, in Brain (PMID 22447225)
- [Benzo(a)pyrene affects glutathione biosynthetic process] which results in decreased abundance of Glutathione (PMID 31702096)
- [[bergenin co-treated with Pyruvaldehyde] results in increased glutathione biosynthetic process] which results in increased abundance of Glutathione, in Bone and Bones, Cell Line (PMID 29148590)
- boldine inhibits the reaction [[[Ethanol co-treated with Hydrochloric Acid] affects glutathione biosynthetic process] which results in decreased abundance of Glutathione], in Stomach (PMID 32531310)
- Carbenoxolone inhibits the reaction [[[Ethanol co-treated with Hydrochloric Acid] affects glutathione biosynthetic process] which results in decreased abundance of Glutathione], in Stomach (PMID 32531310)
- [Cefazolin affects glutathione biosynthetic process] which results in decreased abundance of Glutathione, in Liver (PMID 32196862)
- [Cisplatin results in decreased glutathione biosynthetic process] which results in decreased abundance of Glutathione, in Ovary (PMID 31874189)
- Curcumin inhibits the reaction [[Dibutyl Phthalate affects glutathione biosynthetic process] which results in decreased abundance of Glutathione], in Spleen (PMID 31712109)
- Curcumin inhibits the reaction [[Rotenone affects glutathione biosynthetic process] which results in decreased abundance of Glutathione], in Cerebellum (PMID 31714633)
- [Dibutyl Phthalate affects glutathione biosynthetic process] which results in decreased abundance of Glutathione, in Spleen (PMID 31712109)
- [Diclofenac results in decreased glutathione biosynthetic process] which results in decreased abundance of Glutathione, in Kidney (PMID 31332906)
- [[Ethanol co-treated with Hydrochloric Acid] affects glutathione biosynthetic process] which results in decreased abundance of Glutathione, in Stomach (PMID 32531310)
- [Folic Acid results in decreased glutathione biosynthetic process] which results in decreased abundance of Glutathione, in Kidney (PMID 31593741)
- [Gentamicins affects glutathione biosynthetic process] which results in decreased abundance of Glutathione, in Liver (PMID 32196862)
- [Gentamicins affects glutathione biosynthetic process] which results in decreased abundance of Glutathione, in Kidney (PMID 32196862)
- [Glutamic Acid affects glutathione biosynthetic process] which results in decreased abundance of Glutathione, in Hippocampus, Cell Line, Intracellular Space (PMID 31299294)
- Glutathione inhibits the reaction [Alcohols results in decreased glutathione biosynthetic process], in Liver (PMID 28803762)
- Glutathione promotes the reaction [Quercetin results in increased glutathione biosynthetic process], in Macrophages, Cell Line (PMID 25204422)
- Irbesartan inhibits the reaction [[Acetaminophen affects glutathione biosynthetic process] which results in decreased abundance of Glutathione], in Liver (PMID 31967706)
- limonin inhibits the reaction [[Benzo(a)pyrene affects glutathione biosynthetic process] which results in decreased abundance of Glutathione] (PMID 31702096)
- nilotinib inhibits the reaction [[Folic Acid results in decreased glutathione biosynthetic process] which results in decreased abundance of Glutathione], in Kidney (PMID 31593741)
- [[Ondansetron co-treated with Diclofenac] results in decreased glutathione biosynthetic process] which results in decreased abundance of Glutathione, in Kidney (PMID 31332906)
- PDK4 protein affects the reaction [[Acetaminophen results in decreased glutathione biosynthetic process] which results in decreased abundance of Glutathione], in Liver (PMID 31809757)
- [PTGES2 protein affects glutathione biosynthetic process] which affects the abundance of Glutathione, in Liver (PMID 31444509)
- PTGES2 protein affects the reaction [[Acetaminophen results in decreased glutathione biosynthetic process] which results in decreased abundance of Glutathione], in Liver (PMID 31444509)
- Resveratrol inhibits the reaction [[titanium dioxide results in decreased glutathione biosynthetic process] which results in decreased abundance of Glutathione], in Serum (PMID 31298478)
- Resveratrol inhibits the reaction [[titanium dioxide results in decreased glutathione biosynthetic process] which results in decreased abundance of Glutathione], in Liver (PMID 31298478)
- rhodioloside inhibits the reaction [[Streptozocin results in decreased glutathione biosynthetic process] which results in decreased abundance of Glutathione], in Testis (PMID 31682803)
- [Rotenone affects glutathione biosynthetic process] which results in decreased abundance of Glutathione, in Cerebellum (PMID 31714633)
- [Streptozocin results in decreased glutathione biosynthetic process] which results in decreased abundance of Glutathione, in Testis (PMID 31682803)
- [titanium dioxide affects glutathione biosynthetic process] which results in decreased abundance of Glutathione, in Liver (PMID 31769605)
- [titanium dioxide affects glutathione biosynthetic process] which results in decreased abundance of Glutathione, in Serum (PMID 31769605)
- [titanium dioxide results in decreased glutathione biosynthetic process] which results in decreased abundance of Glutathione, in Serum (PMID 31298478)
- [titanium dioxide results in decreased glutathione biosynthetic process] which results in decreased abundance of Glutathione, in Liver (PMID 31298478)
- [titanium dioxide results in decreased glutathione biosynthetic process] which results in decreased abundance of Glutathione, in NIH 3T3 Cells (PMID 31298478)
- 1,1-dimethylbutyl-1-deoxy-Delta(9)-THC inhibits the reaction [[lipopolysaccharide, E coli O55-B5 affects glutathione metabolic process] which results in decreased abundance of Glutathione], in Brain, Microglia, Cells, Cultured, Intracellular Space (PMID 30620895)
- [1,1-diphenyl-2-picrylhydrazyl affects glutathione metabolic process] which results in decreased abundance of Glutathione, in Liver (PMID 20020846)
- [1,3-dichloro-2-propanol results in increased glutathione metabolic process] which results in decreased abundance of Glutathione, in Microglia, Cell Line, Transformed (PMID 29248572)
- [1,3-dichloro-2-propanol results in increased glutathione metabolic process] which results in decreased abundance of Glutathione, in Liver (PMID 35870111)
- [15-deoxyprostaglandin J2 affects glutathione metabolic process] which results in decreased abundance of Glutathione, in Keratinocytes, Cell Line, Tumor (PMID 26513129)
- 1-aminobenzotriazole inhibits the reaction [[Acetaminophen affects glutathione metabolic process] which results in decreased abundance of Glutathione], in Liver (PMID 38825056)
- [1-Methyl-4-phenyl-1,2,3,6-tetrahydropyridine affects glutathione metabolic process] which results in decreased abundance of Glutathione, in Brain (PMID 36435477)
- [1-Methyl-4-phenyl-1,2,3,6-tetrahydropyridine results in decreased glutathione metabolic process] which results in decreased abundance of Glutathione, in Corpus Striatum (PMID 27235848)
- [1-Methyl-4-phenyl-1,2,3,6-tetrahydropyridine results in increased glutathione metabolic process] which results in decreased abundance of Glutathione, in Corpus Striatum (PMID 23943375)
- [1-Methyl-4-phenylpyridinium affects glutathione metabolic process] which results in decreased abundance of Glutathione, in Dopaminergic Neurons, Cell Line (PMID 36435477)
- [1-nitropyrene affects glutathione metabolic process] which results in decreased abundance of Glutathione, in Placenta (PMID 37993079)
- 2-(4-morpholinyl)-8-phenyl-4H-1-benzopyran-4-one affects the reaction [ADORA2B protein affects the reaction [[Palmitic Acid affects glutathione metabolic process] which results in decreased abundance of Glutathione]], in Chondrocytes, Cell Line, Tumor (PMID 38174997)
- 2-(4-morpholinyl)-8-phenyl-4H-1-benzopyran-4-one inhibits the reaction [rottlerin inhibits the reaction [[trimethyltin results in increased glutathione metabolic process] which results in decreased abundance of Glutathione]], in Hippocampus (PMID 25895139)
- 2-(4-morpholinyl)-8-phenyl-4H-1-benzopyran-4-one promotes the reaction [[Palmitic Acid affects glutathione metabolic process] which results in decreased abundance of Glutathione], in Chondrocytes, Cell Line, Tumor (PMID 38174997)
- 2-tert-butylhydroquinone inhibits the reaction [[Matrines affects glutathione metabolic process] which results in decreased abundance of Glutathione], in Liver (PMID 37716422)
- [2-tert-butylhydroquinone results in increased glutathione metabolic process] which results in increased abundance of Glutathione, in Hepatocytes, Cell Line, Tumor (PMID 30547568)
- 3-(1-azepanylsulfonyl)-N-(3-bromphenyl)benzamide inhibits the reaction [[1-Methyl-4-phenyl-1,2,3,6-tetrahydropyridine results in decreased glutathione metabolic process] which results in decreased abundance of Glutathione], in Corpus Striatum (PMID 27235848)
- 3-(4-hydroxyphenyl)-4,5-dihydro-5-isoxazoleacetic acid methyl ester inhibits the reaction [[Acetaminophen results in increased glutathione metabolic process] which results in decreased abundance of Glutathione], in Liver (PMID 33370591)
- 3-Hydroxybutyric Acid affects the reaction [ZFP36 protein affects the reaction [[1-Methyl-4-phenylpyridinium affects glutathione metabolic process] which results in decreased abundance of Glutathione]], in Dopaminergic Neurons, Cell Line (PMID 36435477)
- 3-Hydroxybutyric Acid inhibits the reaction [[1-Methyl-4-phenyl-1,2,3,6-tetrahydropyridine affects glutathione metabolic process] which results in decreased abundance of Glutathione], in Brain (PMID 36435477)
- 3-Hydroxybutyric Acid inhibits the reaction [[1-Methyl-4-phenylpyridinium affects glutathione metabolic process] which results in decreased abundance of Glutathione], in Dopaminergic Neurons, Cell Line (PMID 36435477)
- 3-methyladenine inhibits the reaction [anemoside B4 inhibits the reaction [[Lipopolysaccharides affects glutathione metabolic process] which results in decreased abundance of Glutathione]], in Hepatocytes, Cells, Cultured (PMID 34051206)
- 4-amylcinnamoylanthranilic acid inhibits the reaction [[Buthionine Sulfoximine affects glutathione metabolic process] which results in decreased abundance of Glutathione], in Kidney Tubules, Collecting, Cell Line (PMID 33309544)
- [6-formylindolo(3,2-b)carbazole affects glutathione metabolic process] which results in decreased abundance of Glutathione, in Skin, Cell Line, Tumor (PMID 34856342)
- 6-formylindolo(3,2-b)carbazole inhibits the reaction [[Acetylcysteine affects glutathione metabolic process] which results in increased abundance of Glutathione], in Skin, Cell Line, Tumor (PMID 34856342)
- 6-hydroxy-2,5,7,8-tetramethylchroman-2-carboxylic acid inhibits the reaction [[anandamide affects glutathione metabolic process] which results in decreased abundance of Glutathione], in Keratinocytes, Cell Line, Tumor (PMID 26513129)
- [7,8-Dihydro-7,8-dihydroxybenzo(a)pyrene 9,10-oxide affects glutathione metabolic process] which results in decreased abundance of Glutathione, in Neurons, Cell Line, Transformed (PMID 39826883)
- 7-Ala-angiotensin (1-7) inhibits the reaction [angiotensin I (1-7) inhibits the reaction [[Rotenone affects glutathione metabolic process] which results in decreased abundance of Glutathione]], in Brain, Neurons, Cell Line (PMID 29665408)
- 7-methyl-5-(1-((3-(trifluoromethyl)phenyl)acetyl)-2,3-dihydro-1H-indol-5-yl)-7H-pyrrolo(2,3-d)pyrimidin-4-amine inhibits the reaction [[Acrolein affects glutathione metabolic process] which results in decreased abundance of Glutathione], in Insulin-Secreting Cells, Cell Line (PMID 34813903)
- 8-oxoberberine inhibits the reaction [[[Lipopolysaccharides co-treated with Galactosamine] results in increased glutathione metabolic process] which results in decreased abundance of Glutathione], in Liver (PMID 35691465)
- [[9,10-Dimethyl-1,2-benzanthracene co-treated with Tetradecanoylphorbol Acetate] affects glutathione metabolic process] which results in decreased abundance of Glutathione, in Skin (PMID 32662567)
- [9,10-Dimethyl-1,2-benzanthracene results in increased glutathione metabolic process] which results in decreased abundance of Glutathione, in Erythrocytes (PMID 23033690)
- [9,10-Dimethyl-1,2-benzanthracene results in increased glutathione metabolic process] which results in decreased abundance of Glutathione, in Skin (PMID 23033690)
- [9,10-Dimethyl-1,2-benzanthracene results in increased glutathione metabolic process] which results in decreased abundance of Glutathione, in Liver (PMID 23033690)
- [AADAC protein affects glutathione metabolic process] which affects the abundance of Glutathione, in Liver (PMID 39367970)
- AADAC protein affects the reaction [[Acetaminophen affects glutathione metabolic process] which results in decreased abundance of Glutathione], in Liver (PMID 39367970)
- AADAC protein affects the reaction [[Carbon Tetrachloride affects glutathione metabolic process] which results in decreased abundance of Glutathione], in Liver (PMID 39367970)
- [Acetaminophen affects glutathione metabolic process] results in decreased abundance of [Glutathione co-treated with Glutathione Disulfide], in Liver (PMID 29739258)
- [Acetaminophen affects glutathione metabolic process] which results in decreased abundance of and results in decreased secretion of Glutathione, in Hepatocytes, Cells, Cultured (PMID 34219507)
- [Acetaminophen affects glutathione metabolic process] which results in decreased abundance of Glutathione, in Liver (PMID 27161652, 27866976, 28687253)
- [Acetaminophen affects glutathione metabolic process] which results in decreased abundance of Glutathione, in Hepatocytes, Cells, Cultured (PMID 33571619)
- [Acetaminophen affects glutathione metabolic process] which results in decreased abundance of Glutathione, in Liver, Cell Line, Transformed (PMID 34390818)
- [Acetaminophen results in increased glutathione metabolic process] which results in decreased abundance of Glutathione, in Liver (PMID 25956474, 26265018, 29697884)
- [Acetaminophen results in increased glutathione metabolic process] which results in decreased abundance of Glutathione, in Hepatocytes (PMID 33290831)
- [Acetaminophen results in increased glutathione metabolic process] which results in decreased abundance of Glutathione, in Hepatocytes, Cell Line, Tumor (PMID 34401974)
- [Acetic Acid affects glutathione metabolic process] which results in decreased abundance of Glutathione, in Colon (PMID 26102009, 33002459, 33171134)
- Acetylcarnitine inhibits the reaction [[Acetaminophen results in increased glutathione metabolic process] which results in decreased abundance of Glutathione], in Liver (PMID 26265018)
- [Acetylcysteine affects glutathione metabolic process] which results in increased abundance of Glutathione, in Skin, Cell Line, Tumor (PMID 34856342)
- Acetylcysteine inhibits the reaction [[Acetaminophen affects glutathione metabolic process] which results in decreased abundance of Glutathione], in Liver (PMID 37458150)
- Acetylcysteine inhibits the reaction [[anandamide affects glutathione metabolic process] which results in decreased abundance of Glutathione], in Keratinocytes, Cell Line, Tumor (PMID 26513129)
- Acetylcysteine inhibits the reaction [[mancozeb results in increased glutathione metabolic process] which results in decreased abundance of Glutathione], in Testis (PMID 30037311)
- Acetylcysteine inhibits the reaction [[Valproic Acid affects glutathione metabolic process] which results in decreased abundance of Glutathione], in Liver (PMID 33007364)
- [Acrolein affects glutathione metabolic process] which results in decreased abundance of Glutathione, in Insulin-Secreting Cells, Cell Line (PMID 34813903)
- [Acrylamide affects glutathione metabolic process] which affects the abundance of Glutathione, in Cerebellum (PMID 37540211)
- [Acrylamide affects glutathione metabolic process] which results in decreased abundance of Glutathione, in Thymus Gland (PMID 29168405)
- [Acrylamide affects glutathione metabolic process] which results in decreased abundance of Glutathione, in Spleen (PMID 29168405)
- [Acrylonitrile affects glutathione metabolic process] which results in increased abundance of Glutathione, in Plasma (PMID 39615733)
- ACSL3 protein inhibits the reaction [[7,8-Dihydro-7,8-dihydroxybenzo(a)pyrene 9,10-oxide affects glutathione metabolic process] which results in decreased abundance of Glutathione], in Neurons, Cell Line, Transformed (PMID 39826883)
- ACSL4 protein affects the reaction [[1-Methyl-4-phenylpyridinium affects glutathione metabolic process] which results in decreased abundance of Glutathione], in Dopaminergic Neurons, Cell Line (PMID 36435477)
- ADORA2B protein affects the reaction [[Palmitic Acid affects glutathione metabolic process] which results in decreased abundance of Glutathione], in Chondrocytes, Cell Line, Tumor (PMID 38174997)
- ADORA2B protein inhibits the reaction [MYC protein inhibits the reaction [[Palmitic Acid affects glutathione metabolic process] which results in decreased abundance of Glutathione]], in Chondrocytes, Cell Line, Tumor (PMID 38174997)
- ADORA2B protein promotes the reaction [[Palmitic Acid affects glutathione metabolic process] which results in decreased abundance of Glutathione], in Chondrocytes, Cell Line, Tumor (PMID 38174997)
- [Aflatoxin B1 affects glutathione metabolic process] which results in decreased abundance of Glutathione, in Liver (PMID 20737424, 35063475)
- [Aflatoxin B1 affects glutathione metabolic process] which results in decreased abundance of Glutathione, in Testis (PMID 33421461)
- [[Air Pollutants results in increased abundance of Particulate Matter] which affects glutathione metabolic process] which results in decreased abundance of Glutathione, in Lung (PMID 33780121, 35795853)
- [[[Air Pollutants results in increased abundance of Particulate Matter] which co-treated with Lipopolysaccharides] affects glutathione metabolic process] which results in decreased abundance of Glutathione, in Spleen (PMID 35098763)
- [[[Air Pollutants results in increased abundance of Particulate Matter] which co-treated with Lipopolysaccharides] affects glutathione metabolic process] which results in decreased abundance of Glutathione, in Kidney (PMID 35098763)
- [[Air Pollutants results in increased abundance of Particulate Matter] which results in increased glutathione metabolic process] which results in decreased abundance of Glutathione, in Neural Stem Cells, Cell Line, Tumor (PMID 35608139)
- AKT1 protein inhibits the reaction [[Thapsigargin affects glutathione metabolic process] which results in decreased abundance of Glutathione], in Heart (PMID 39477182)
- [Alginic Acid affects glutathione metabolic process] which results in decreased abundance of Glutathione, in Granulosa Cells, Cells, Cultured (PMID 35066102)
- [Alloxan affects glutathione metabolic process] which results in decreased abundance of Glutathione, in Erythrocytes (PMID 29077241)
- allyl sulfide inhibits the reaction [[Valproic Acid affects glutathione metabolic process] which results in decreased abundance of Glutathione], in Liver (PMID 33007364)
- [Aluminum affects glutathione metabolic process] which results in decreased abundance of Glutathione, in Spermatocytes, Cells, Cultured (PMID 37544489)
- AM 251 inhibits the reaction [[Dietary Fats affects glutathione metabolic process] which results in decreased abundance of Glutathione], in Liver (PMID 26847930)
- [amyloid beta-protein (1-42) affects glutathione metabolic process] which results in decreased abundance of Glutathione, in Microglia, Cell Line (PMID 35714925)
- [amyloid beta-protein (1-42) affects glutathione metabolic process] which results in decreased abundance of Glutathione, in Microglia, Cells, Cultured (PMID 35714925)
- [anandamide affects glutathione metabolic process] which results in decreased abundance of Glutathione, in Keratinocytes, Cell Line, Tumor (PMID 26513129)
- anemoside B4 inhibits the reaction [[Lipopolysaccharides affects glutathione metabolic process] which results in decreased abundance of Glutathione], in Hepatocytes, Cells, Cultured (PMID 34051206)
- angiotensin I (1-7) inhibits the reaction [[Rotenone affects glutathione metabolic process] which results in decreased abundance of Glutathione], in Brain, Neurons, Cell Line (PMID 29665408)
- Apigenin inhibits the reaction [[Diethylhexyl Phthalate results in increased glutathione metabolic process] which results in increased oxidation of Glutathione], in Liver, Hepatocytes, Cell Line (PMID 35500696)
- [Arginine results in increased glutathione metabolic process] which results in decreased abundance of Glutathione, in Pancreas (PMID 34423886)
- [aristolochic acid I results in increased glutathione metabolic process] which results in decreased abundance of Glutathione, in Blood (PMID 34677723)
- [Arsenic affects glutathione metabolic process] which results in decreased abundance of Glutathione, in Cerebral Cortex (PMID 37482551)
- [Arsenic affects glutathione metabolic process] which results in decreased abundance of Glutathione, in Hippocampus (PMID 37482551)
- [Arsenic affects glutathione metabolic process] which results in decreased abundance of Glutathione, in Liver (PMID 39317010)
- [[Arsenic co-treated with Fluorides] affects glutathione metabolic process] which results in decreased abundance of Glutathione, in Cerebral Cortex (PMID 37482551)
- [[Arsenic co-treated with Fluorides] affects glutathione metabolic process] which results in decreased abundance of Glutathione, in Hippocampus (PMID 37482551)
- [Arsenic Trioxide affects glutathione metabolic process] which affects the abundance of Glutathione, in Lung (PMID 32683294)
- [Arsenic Trioxide affects glutathione metabolic process] which results in decreased abundance of Glutathione, in Liver (PMID 25542264, 25815309)
- [Arsenic Trioxide affects glutathione metabolic process] which results in decreased abundance of Glutathione, in Kidney (PMID 25542264)
- [Arsenic Trioxide affects glutathione metabolic process] which results in decreased abundance of Glutathione, in Spermatogonia, Cell Line, Transformed (PMID 31846860)
- [Arsenic Trioxide affects glutathione metabolic process] which results in decreased abundance of Glutathione, in Serum (PMID 34333357)
- [Arsenic Trioxide affects glutathione metabolic process] which results in decreased abundance of Glutathione, in Ovary (PMID 32781346)
- [[Arsenic Trioxide results in increased abundance of arsenite] which affects glutathione metabolic process] which results in decreased abundance of Glutathione, in Intestine, Large (PMID 36791901)
- [[Arsenic Trioxide results in increased abundance of arsenite] which affects glutathione metabolic process] which results in decreased abundance of Glutathione, in Intestine, Small (PMID 36791901)
- [[astragaloside A co-treated with ginsenoside Rg1 co-treated with ginsenoside Rb1 co-treated with notoginsenoside R1] affects glutathione metabolic process] which results in increased abundance of Glutathione, in Brain (PMID 25422538)
- astragaloside A inhibits the reaction [[[Iron-Dextran Complex results in increased abundance of Iron] which affects glutathione metabolic process] which results in decreased abundance of Glutathione], in Retina (PMID 33285147)
- [Atrazine affects glutathione metabolic process] which results in decreased abundance of Glutathione, in Cerebrum (PMID 36216167)
- [Atropine affects glutathione metabolic process] which results in increased abundance of Glutathione, in Kidney (PMID 30360616)
- baicalin inhibits the reaction [[Arsenic Trioxide affects glutathione metabolic process] which results in decreased abundance of Glutathione], in Serum (PMID 34333357)
- [Benzene affects glutathione metabolic process] which results in decreased abundance of Glutathione, in Bone Marrow (PMID 35661779)
